Pathway figure: HumanCyc MAP kinase cascade, a signaling pathway diagram
Paper: Pathway Tools version 19.0 update: software for pathway/genome informatics and systems biology. Peter D. Karp, et al. Brief Bioinform. 2016 Sep;17(5):877-890. PMC5036846, F1
Candidate Homo sapiens genes, from OCR of the figure and alias matching: WDTC1, MAPK1, MAP2K1, MAP2K2, MAPK3, RAF1, NRAS, KRAS, YWHAQ, HRAS

Caption: The HumanCyc MAP kinase cascade, a signaling pathway diagram.
